Ceramide phosphoinositol (d18:0)

SwissLipids class SLM:000000390.
Abbreviation: IPC(d18:0)
Synonyms: Inositol-1-phospho-N-(acyl)-sphinganine | Inositol-1-phosphoceramide (d18:0)
Parent class: Ceramide phosphoinositol
Formula: C25H48NO11PR
SMILES: CCCCCCCCCCCCCCC[C@@H](O)[C@H](COP([O-])(=O)O[C@H]1[C@H](O)[C@@H](O)[C@H](O)[C@@H](O)[C@H]1O)NC([*])=O
ChEBI: CHEBI:64941
Lipid structures in the class: 21